translocon-associated protein subunit delta
KEGG ortholog K04571
Symbol: SSR4

[Pathways]
- Protein processing in endoplasmic reticulum (map04141)

[Diseases]
- Congenital disorders of glycosylation type I (H00118)

[Functional classification]
- KEGG Orthology (KO) > Brite Hierarchies > Protein families: genetic information processing > Membrane trafficking
- Membrane trafficking > Endoplasmic reticulum (ER) - Golgi transport > Others > TRAP complex

[Genes in model organisms]
- Homo sapiens (human): SSR4
- Mus musculus (house mouse): Ssr4
- Drosophila melanogaster (fruit fly): Tapdelta
- Caenorhabditis elegans (nematode): trap-4
- Rattus norvegicus (rat): Ssr4
- Danio rerio (zebrafish): ssr4

[References]
- Wang L and Dobberstein B. Oligomeric complexes involved in translocation of proteins across the membrane of the endoplasmic reticulum. FEBS Lett 457:316-22 (1999) doi:10.1016/S0014-5793(99)01075-3
